Amino sugar and nucleotide sugar metabolism /// Peptidoglycan biosynthesis in an organism that the file does not name
Subsystem of OptFlux repository model iCM925, a genome-scale metabolic model of an organism that the file does not name. It holds 3 reactions and 4 genes.

1. UDP-N-acetylglucosamine 1-carboxyvinyltransferase, EC 2.5.1.7
   pep + uacgam -> pi + uaccg  (cytoplasm)
   Genes: Cbei_0421 or Cbei_5062

2. UDP-N-acetylenolpyruvoylglucosamine reductase, EC 1.3.1.98
   h + nadph + uaccg -> nadp + uamr  (cytoplasm)
   Genes: Cbei_1037 or Cbei_4858

3. UAPGRx
   h + nadh + uaccg -> nad + uamr  (cytoplasm)
   Genes: Cbei_4858

Genes: Cbei_0421, Cbei_5062, Cbei_1037, Cbei_4858